Organism: Homo sapiens
Source: CollecTRI2
Regulator class: candidate transcription cofactor
Content: signed links from curated resources and from text mining of abstracts (ExTRI2); counts in brackets are statements of an increase or a decrease

Activated targets (3):
- AKT1 (AKT serine/threonine kinase 1): ExTRI2; PMID 32596345
- CCND1 (cyclin D1): ExTRI2; PMID 32596345
- CDK6 (cyclin dependent kinase 6): ExTRI2; PMID 32596345

Repressed targets (8):
- ACTG2 (actin gamma 2, smooth muscle): ExTRI2; PMID 28045076
- CDH1 (cadherin 1): ExTRI2; PMID 36124662, 30940184
- CDKN1A (cyclin dependent kinase inhibitor 1A): ExTRI2; PMID 33035772
- CDKN2A (cyclin dependent kinase inhibitor 2A): ExTRI2; PMID 31040906
- CDKN2B (cyclin dependent kinase inhibitor 2B): ExTRI2; PMID 31040906
- PDGFRA (platelet derived growth factor receptor alpha): ExTRI2 (0 up, 6 down); PMID 22730381, 28045076, 36359362
- SMAD7 (SMAD family member 7): ExTRI2 (0 up, 2 down); PMID 37072414
- TP63 (tumor protein p63): ExTRI2; PMID 36124662

Targets with no sign in the literature, given a negative sign by the database's default rules (2):
- TGFB1 (transforming growth factor beta 1): ExTRI2; PMID 36124662
- VIM (vimentin): ExTRI2; PMID 30940184

Regulator: PHF14 (PHD finger protein 14)
